gentamicin 3-N-acetyltransferase
EC 2.3.1.60
Class: Transferases > Acyltransferases > Transferring groups other than aminoacyl groups
Systematic name: acetyl-CoA:gentamicin-C N3-acetyltransferase
Also called: gentamycin acetyltransferase I; aminoglycoside acetyltransferase AAC(3)-1; gentamycin 3-N-acetyltransferase; acetyl-CoA:gentamycin-C N3-acetyltransferase; acetyl-CoA:gentamicin-C N3'-acetyltransferase (incorrect); gentamicin 3'-N-acetyltransferase (incorrect)

[Reaction]
acetyl-CoA + gentamicin C = CoA + N3-acetylgentamicin C

[Reactions in KEGG]
Acetyl-CoA + Gentamicin C <=> CoA + N3-Acetylgentamicin C (R03767)

[Substrates]
acetyl-CoA; gentamicin C

[Products]
CoA; N3-acetylgentamicin C

[Comment]
Also acetylates sisomicin.

[Orthologs]
aminoglycoside 3-N-acetyltransferase I (aac3-I, K03395)

[History]
EC 2.3.1.60 created 1976, modified 2015

[References]
Angelatou F et al. Purification and properties of two gentamicin-modifying enzymes, coded by a single plasmid pPK237 originating from Pseudomonas aeruginosa. J Antibiot (Tokyo) 35:235-44 (1982) PMID:6281224
Biddlecome S et al. Enzymatic modification of aminoglycoside antibiotics: a new 3-N-acetylating enzyme from a Pseudomonas aeruginosa isolate. Antimicrob Agents Chemother 9:951-5 (1976) PMID:820250
Williams JW and Northrop DB. Purification and properties of gentamicin acetyltransferase I. Biochemistry 15:125-31 (1976) PMID:764855
